# Ceftibuten Drug Metabolism Action Pathway (PW145421)

Organism: Homo sapiens
Category: Drug Action

## Compounds and other labels in the diagram
Ceftibuten